YDR210W-A (SGD:S000007392)
GO-CAM causal activity model. Organism: Saccharomyces cerevisiae S288C.

Annotated activities:
- YDR210W-A has RNA binding [sequence similarity: PMID 9582191]
- YDR210W-A acts in retrotransposition [sequence similarity: PMID 9582191]
Other statements:
- YDR210W-A (located in retrotransposon nucleocapsid) [sequence similarity: PMID 9582191]